protocatechualdehyde
Homo sapiens, Comparative Toxicogenomics Database, MeSH C005581

Protocatechualdehyde results in increased activity of protein:
- CAT (PMID 29732668)

Interactions in context:
- protocatechualdehyde inhibits the reaction [Potassium Dichromate results in decreased activity of ACHE protein] (PMID 29665407)
- protocatechualdehyde inhibits the reaction [sodium arsenite results in decreased activity of ACHE protein] (PMID 29732668)
- protocatechualdehyde inhibits the reaction [S100B protein results in increased expression of AGER mRNA] (PMID 17597607)
- protocatechualdehyde inhibits the reaction [S100B protein results in increased expression of AGER protein] (PMID 17597607)
- protocatechualdehyde inhibits the reaction [TGFB1 protein results in decreased expression of AGER protein] (PMID 25582705)
- protocatechualdehyde inhibits the reaction [Potassium Dichromate results in decreased activity of CAT protein] (PMID 29665407)
- protocatechualdehyde inhibits the reaction [sodium arsenite results in decreased activity of CAT protein] (PMID 29732668)
- protocatechualdehyde inhibits the reaction [TGFB1 protein results in decreased expression of CDH1 protein] (PMID 25582705)
- protocatechualdehyde inhibits the reaction [TGFB1 protein results in increased expression of FGF2 protein] (PMID 25582705)
- protocatechualdehyde inhibits the reaction [Potassium Dichromate results in decreased activity of G6PD protein] (PMID 29665407)
- protocatechualdehyde inhibits the reaction [sodium arsenite results in decreased activity of G6PD protein] (PMID 29732668)
- protocatechualdehyde inhibits the reaction [sodium arsenite results in increased activity of GLO1 protein] (PMID 29732668)
- protocatechualdehyde inhibits the reaction [Potassium Dichromate results in decreased activity of GSR protein] (PMID 29665407)
- protocatechualdehyde inhibits the reaction [sodium arsenite results in decreased activity of GSR protein] (PMID 29732668)
- protocatechualdehyde inhibits the reaction [Potassium Dichromate results in decreased activity of HK protein] (PMID 29665407)
- protocatechualdehyde inhibits the reaction [TGFB1 protein results in increased expression of HMGB1 protein] (PMID 25582705)
- protocatechualdehyde inhibits the reaction [S100B protein results in increased expression of TGFB1 mRNA] (PMID 17597607)
- protocatechualdehyde inhibits the reaction [S100B protein results in increased expression of TGFB1 protein] (PMID 17597607)
- protocatechualdehyde inhibits the reaction [S100B protein results in increased phosphorylation of and affects the localization of SMAD2 protein] (PMID 17597607)
- protocatechualdehyde inhibits the reaction [S100B protein results in increased phosphorylation of and affects the localization of SMAD3 protein] (PMID 17597607)
- protocatechualdehyde inhibits the reaction [Glucose results in increased phosphorylation of and affects the localization of SMAD2 protein] (PMID 17597607)
- protocatechualdehyde inhibits the reaction [Glucose results in increased phosphorylation of and affects the localization of SMAD3 protein] (PMID 17597607)
- protocatechualdehyde inhibits the reaction [Potassium Dichromate results in increased activity of SOD1 protein] (PMID 29665407)
- protocatechualdehyde inhibits the reaction [sodium arsenite results in decreased activity of SOD1 protein] (PMID 29732668)
- protocatechualdehyde inhibits the reaction [Glucose results in increased expression of TGFB1 mRNA] (PMID 17597607)
- protocatechualdehyde inhibits the reaction [Glucose results in increased expression of TGFB1 protein] (PMID 17597607)
- protocatechualdehyde inhibits the reaction [TGFB1 protein results in increased expression of VIM protein] (PMID 25582705)

Effects on cell and tissue processes:
- protocatechualdehyde inhibits the reaction [Potassium Dichromate results in decreased 5'-nucleotidase activity], in Erythrocytes (PMID 29665407)
- protocatechualdehyde inhibits the reaction [[Potassium Dichromate results in decreased 5'-nucleotidase activity] which results in decreased ribonucleotide catabolic process], in Erythrocytes (PMID 29665407)
- protocatechualdehyde inhibits the reaction [sodium arsenite results in decreased 5'-nucleotidase activity], in Erythrocytes (PMID 29732668)
- protocatechualdehyde inhibits the reaction [[sodium arsenite results in decreased 5'-nucleotidase activity] which results in decreased nucleotide metabolic process], in Erythrocytes (PMID 29732668)
- protocatechualdehyde inhibits the reaction [sodium arsenite results in decreased acid phosphatase activity], in Erythrocytes (PMID 29732668)
- protocatechualdehyde inhibits the reaction [[sodium arsenite results in decreased acid phosphatase activity] which results in decreased protein dephosphorylation], in Erythrocytes (PMID 29732668)
- protocatechualdehyde results in decreased acid phosphatase activity, in Erythrocytes (PMID 29732668)
- [protocatechualdehyde results in decreased acid phosphatase activity] which results in decreased protein dephosphorylation, in Erythrocytes (PMID 29732668)
- protocatechualdehyde inhibits the reaction [Potassium Dichromate results in increased AMP deaminase activity], in Erythrocytes (PMID 29665407)
- protocatechualdehyde inhibits the reaction [[Potassium Dichromate results in increased AMP deaminase activity] which results in increased AMP metabolic process], in Erythrocytes (PMID 29665407)
- protocatechualdehyde inhibits the reaction [sodium arsenite results in increased AMP deaminase activity], in Erythrocytes (PMID 29732668)
- protocatechualdehyde inhibits the reaction [[sodium arsenite results in increased AMP deaminase activity] which results in increased nucleotide metabolic process], in Erythrocytes (PMID 29732668)
- protocatechualdehyde results in decreased AMP deaminase activity, in Erythrocytes (PMID 29732668)
- [protocatechualdehyde results in decreased AMP deaminase activity] which results in increased nucleotide metabolic process, in Erythrocytes (PMID 29732668)
- protocatechualdehyde inhibits the reaction [TGFB1 protein results in increased cell population proliferation], in Lung, Fibroblasts (PMID 25582705)
- protocatechualdehyde inhibits the reaction [Potassium Dichromate results in decreased cell redox homeostasis], in Erythrocytes (PMID 29665407)
- protocatechualdehyde inhibits the reaction [[Potassium Dichromate results in decreased cell redox homeostasis] which results in decreased abundance of Antioxidants], in Erythrocytes (PMID 29665407)
- protocatechualdehyde inhibits the reaction [sodium arsenite results in decreased cell redox homeostasis], in Erythrocytes (PMID 29732668)
- protocatechualdehyde inhibits the reaction [[sodium arsenite results in decreased cell redox homeostasis] which results in decreased abundance of Antioxidants], in Erythrocytes (PMID 29732668)
- protocatechualdehyde inhibits the reaction [[sodium arsenite results in decreased cell redox homeostasis] which results in decreased abundance of Sulfhydryl Compounds], in Erythrocytes (PMID 29732668)
- protocatechualdehyde inhibits the reaction [[sodium arsenite results in decreased cell redox homeostasis] which results in increased abundance of Free Radicals], in Erythrocytes (PMID 29732668)
- protocatechualdehyde results in increased cell redox homeostasis, in Erythrocytes (PMID 29732668)
- [protocatechualdehyde results in increased cell redox homeostasis] which results in increased abundance of Antioxidants, in Erythrocytes (PMID 29732668)
- protocatechualdehyde inhibits the reaction [sodium arsenite results in increased cellular hyperosmotic salinity response], in Erythrocytes (PMID 29732668)
- protocatechualdehyde inhibits the reaction [[sodium arsenite results in increased cellular hyperosmotic salinity response] which results in increased positive regulation of cytolysis], in Erythrocytes (PMID 29732668)
- protocatechualdehyde results in decreased cellular hyperosmotic salinity response, in Erythrocytes (PMID 29732668)
- [protocatechualdehyde results in decreased cellular hyperosmotic salinity response] which results in increased negative regulation of cytolysis, in Erythrocytes (PMID 29732668)
- protocatechualdehyde inhibits the reaction [sodium arsenite results in decreased cytochrome-b5 reductase activity, acting on NADH], in Erythrocytes (PMID 29732668)
- protocatechualdehyde inhibits the reaction [[sodium arsenite results in decreased cytochrome-b5 reductase activity, acting on NADH] which results in increased negative regulation of NAD(P)H oxidase activity], in Erythrocytes (PMID 29732668)
- protocatechualdehyde results in increased cytochrome-b5 reductase activity, acting on NADH, in Erythrocytes (PMID 29732668)
- [protocatechualdehyde results in increased cytochrome-b5 reductase activity, acting on NADH] which results in increased positive regulation of NAD(P)H oxidase activity, in Erythrocytes (PMID 29732668)
- protocatechualdehyde inhibits the reaction [Potassium Dichromate results in decreased electron transport chain], in Erythrocytes, Cell Membrane (PMID 29665407)
- protocatechualdehyde inhibits the reaction [sodium arsenite results in decreased electron transport chain], in Erythrocytes, Cell Membrane (PMID 29732668)
- protocatechualdehyde results in increased electron transport chain, in Erythrocytes, Cell Membrane (PMID 29732668)
- protocatechualdehyde inhibits the reaction [TGFB1 protein results in increased epithelial to mesenchymal transition], in Lung, Cell Line, Tumor (PMID 25582705)
- protocatechualdehyde inhibits the reaction [[Potassium Dichromate results in increased glutathione transferase activity] which results in increased glutathione derivative biosynthetic process], in Erythrocytes (PMID 29665407)
- protocatechualdehyde inhibits the reaction [[sodium arsenite results in increased glutathione transferase activity] which results in increased glutathione derivative biosynthetic process], in Erythrocytes (PMID 29732668)
- [protocatechualdehyde results in decreased glutathione transferase activity] which results in decreased glutathione derivative biosynthetic process, in Erythrocytes (PMID 29732668)
- protocatechualdehyde inhibits the reaction [Potassium Dichromate results in increased glutathione metabolic process], in Erythrocytes (PMID 29665407)
- protocatechualdehyde inhibits the reaction [[Potassium Dichromate results in increased glutathione metabolic process] which results in decreased abundance of Glutathione], in Erythrocytes (PMID 29665407)
- protocatechualdehyde inhibits the reaction [[Potassium Dichromate results in increased glutathione metabolic process] which results in increased abundance of Glutathione Disulfide], in Erythrocytes (PMID 29665407)
- protocatechualdehyde inhibits the reaction [sodium arsenite results in increased glutathione metabolic process], in Erythrocytes (PMID 29732668)
- protocatechualdehyde inhibits the reaction [[sodium arsenite results in increased glutathione metabolic process] which results in decreased abundance of Glutathione], in Erythrocytes (PMID 29732668)
- protocatechualdehyde inhibits the reaction [Potassium Dichromate results in increased glutathione transferase activity], in Erythrocytes (PMID 29665407)
- protocatechualdehyde inhibits the reaction [sodium arsenite results in increased glutathione transferase activity], in Erythrocytes (PMID 29732668)
- protocatechualdehyde results in decreased glutathione transferase activity, in Erythrocytes (PMID 29732668)
- protocatechualdehyde inhibits the reaction [Potassium Dichromate results in increased heme oxidation], in Erythrocytes (PMID 29665407)
- protocatechualdehyde inhibits the reaction [sodium arsenite results in increased hemoglobin metabolic process], in Erythrocytes (PMID 29732668)
- protocatechualdehyde results in increased hemoglobin metabolic process, in Erythrocytes (PMID 29732668)
- protocatechualdehyde inhibits the reaction [sodium arsenite results in decreased hexokinase activity], in Erythrocytes (PMID 29732668)
- protocatechualdehyde inhibits the reaction [[sodium arsenite results in decreased hexokinase activity] which results in increased negative regulation of glycolytic process], in Erythrocytes (PMID 29732668)
- protocatechualdehyde inhibits the reaction [Potassium Dichromate results in increased lactate dehydrogenase activity], in Erythrocytes (PMID 29665407)
- protocatechualdehyde inhibits the reaction [[Potassium Dichromate results in increased lactate dehydrogenase activity] which results in increased lactate metabolic process], in Erythrocytes (PMID 29665407)
- protocatechualdehyde inhibits the reaction [sodium arsenite results in increased lactate dehydrogenase activity], in Erythrocytes (PMID 29732668)
- protocatechualdehyde inhibits the reaction [[sodium arsenite results in increased lactate dehydrogenase activity] which results in increased lactate metabolic process], in Erythrocytes (PMID 29732668)
- protocatechualdehyde inhibits the reaction [Potassium Dichromate results in increased lipid oxidation], in Erythrocytes (PMID 29665407)
- protocatechualdehyde inhibits the reaction [[Potassium Dichromate results in increased lipid oxidation] which results in increased abundance of Malondialdehyde], in Erythrocytes (PMID 29665407)
- protocatechualdehyde inhibits the reaction [sodium arsenite results in increased lipid oxidation], in Erythrocytes (PMID 29732668)
- protocatechualdehyde inhibits the reaction [[sodium arsenite results in increased lipid oxidation] which results in increased abundance of Lipid Peroxides], in Erythrocytes (PMID 29732668)
- protocatechualdehyde inhibits the reaction [[sodium arsenite results in increased lipid oxidation] which results in increased abundance of Malondialdehyde], in Erythrocytes (PMID 29732668)
- protocatechualdehyde results in decreased lipid oxidation, in Erythrocytes (PMID 29732668)
- [protocatechualdehyde results in decreased lipid oxidation] which results in increased abundance of Lipid Peroxides, in Erythrocytes (PMID 29732668)
- protocatechualdehyde inhibits the reaction [sodium arsenite results in decreased monodehydroascorbate reductase (NADH) activity], in Erythrocytes, Cell Membrane (PMID 29732668)
- protocatechualdehyde inhibits the reaction [[sodium arsenite results in decreased monodehydroascorbate reductase (NADH) activity] which results in increased negative regulation of NAD(P)H oxidase activity], in Erythrocytes, Cell Membrane (PMID 29732668)
- protocatechualdehyde results in increased monodehydroascorbate reductase (NADH) activity, in Erythrocytes, Cell Membrane (PMID 29732668)
- [protocatechualdehyde results in increased monodehydroascorbate reductase (NADH) activity] which results in increased positive regulation of NAD(P)H oxidase activity, in Erythrocytes, Cell Membrane (PMID 29732668)
- protocatechualdehyde inhibits the reaction [Potassium Dichromate results in increased negative regulation of glutathione peroxidase activity], in Erythrocytes (PMID 29665407)
- protocatechualdehyde results in increased negative regulation of glutathione peroxidase activity, in Erythrocytes (PMID 29732668)
- protocatechualdehyde inhibits the reaction [[sodium arsenite results in decreased pyruvate kinase activity] which results in increased negative regulation of glycolytic process], in Erythrocytes (PMID 29732668)
- protocatechualdehyde results in increased negative regulation of hydrogen peroxide biosynthetic process, in Erythrocytes (PMID 29732668)
- protocatechualdehyde inhibits the reaction [[sodium arsenite results in decreased thioredoxin-disulfide reductase activity] which results in increased negative regulation of NAD(P)H oxidase activity], in Erythrocytes (PMID 29732668)
- protocatechualdehyde results in increased negative regulation of nitric oxide biosynthetic process, in Erythrocytes (PMID 29732668)
- protocatechualdehyde results in increased negative regulation of protein oxidation, in Erythrocytes (PMID 29732668)
- protocatechualdehyde inhibits the reaction [Potassium Dichromate results in increased negative regulation of P-type sodium:potassium-exchanging transporter activity], in Erythrocytes (PMID 29665407)
- protocatechualdehyde inhibits the reaction [sodium arsenite results in increased negative regulation of P-type sodium:potassium-exchanging transporter activity], in Erythrocytes, Cell Membrane (PMID 29732668)
- protocatechualdehyde inhibits the reaction [sodium arsenite results in increased positive regulation of glutathione peroxidase activity], in Erythrocytes (PMID 29732668)
- protocatechualdehyde inhibits the reaction [sodium arsenite results in increased positive regulation of hydrogen peroxide biosynthetic process], in Erythrocytes (PMID 29732668)
- protocatechualdehyde inhibits the reaction [sodium arsenite results in increased positive regulation of nitric oxide biosynthetic process], in Erythrocytes (PMID 29732668)
- protocatechualdehyde inhibits the reaction [Potassium Dichromate results in increased positive regulation of reactive oxygen species biosynthetic process], in Erythrocytes (PMID 29665407)
- protocatechualdehyde inhibits the reaction [[Potassium Dichromate results in increased positive regulation of reactive oxygen species biosynthetic process] which results in increased abundance of Hydrogen Peroxide], in Erythrocytes (PMID 29665407)
- protocatechualdehyde inhibits the reaction [[Potassium Dichromate results in increased positive regulation of reactive oxygen species biosynthetic process] which results in increased abundance of Superoxides], in Erythrocytes (PMID 29665407)
- protocatechualdehyde inhibits the reaction [sodium arsenite results in increased positive regulation of reactive oxygen species biosynthetic process], in Erythrocytes (PMID 29732668)
- protocatechualdehyde inhibits the reaction [Potassium Dichromate results in increased protein oxidation], in Erythrocytes (PMID 29665407)
- protocatechualdehyde inhibits the reaction [sodium arsenite results in decreased pyruvate kinase activity], in Erythrocytes (PMID 29732668)
- protocatechualdehyde inhibits the reaction [Potassium Dichromate results in increased reactive nitrogen species metabolic process], in Erythrocytes (PMID 29665407)
- protocatechualdehyde inhibits the reaction [[Potassium Dichromate results in increased reactive nitrogen species metabolic process] which results in increased abundance of Nitric Oxide], in Erythrocytes (PMID 29665407)
- protocatechualdehyde inhibits the reaction [[Potassium Dichromate results in increased reactive nitrogen species metabolic process] which results in increased abundance of Peroxynitrous Acid], in Erythrocytes (PMID 29665407)
- protocatechualdehyde inhibits the reaction [Tetradecanoylphorbol Acetate results in increased reactive oxygen species biosynthetic process], in Endothelial Cells (PMID 10865939)
- protocatechualdehyde inhibits the reaction [sodium arsenite results in increased regulation of cell shape], in Erythrocytes (PMID 29732668)
- protocatechualdehyde inhibits the reaction [sodium arsenite results in decreased sequestering of iron ion], in Erythrocytes (PMID 29732668)
- protocatechualdehyde results in increased sequestering of iron ion, in Erythrocytes (PMID 29732668)
- protocatechualdehyde inhibits the reaction [sodium arsenite results in decreased thioredoxin-disulfide reductase activity], in Erythrocytes (PMID 29732668)
